Compound: Norwogonin
KEGG compound C10113
Also called: 5,7,8-Trihydroxyflavone

[Properties]
Formula: C15H10O5
Exact mass: 270.0528
Mol weight: 270.24

[Classification]
Lipids > PK  Polyketides > PK12 Flavonoids > PK1211 Flavones and Flavonols
Phytochemical compounds > Flavonoids > Flavonoids > Flavones

[Cross-references]
CAS: 4443-09-8
PubChem: 12299
ChEBI: 7642
LIPIDMAPS: LMPK12111329
KNApSAcK: C00001077
NIKKAJI: J126.069C
